Increased Homocysteine level leads to Increased, Plasma HCY level
Key event relationship 1959, AOP-Wiki
Upstream event: Increased Homocysteine level
Downstream event: Increased, Plasma HCY level

Part of:
- Inhibition of Cystathionine Beta synthase leading to impaired the early development of anterior-posterior axis (AOP 301)